Sgo2a (shugoshin 2A)
Mus musculus, PhosphoSitePlus regulatory sites

Protein type: Unknown function
UniProt: Q7TSY8

Modified sites with a known effect (2):
- T521 phosphorylation: LSKPSRQtFVIRKSE | function: intracellular localization | note: dissociation from chromosome arms | PMID 28502659
- T600 phosphorylation: KQKINRRtKIISVMS | function: intracellular localization | note: dissociation from chromosome arms | PMID 28502659
